EC 1.14.13.217: protodeoxyviolaceinate monooxygenase (BRENDA)
Reaction: protodeoxyviolaceinate + NAD(P)H + O2 = protoviolaceinate + NAD(P)+ + H2O
Class: Oxidoreductases > Acting on paired donors, with incorporation or reduction of molecular oxygen > With NADH or NADPH as one donor, and incorporation of one atom of oxygen into the other donor
Synonyms: protoviolaceinate synthase, VioD, VioD oxygenase
BRENDA pathways: violacein biosynthesis
MetaCyc pathways: violacein biosynthesis

Protein in Chromobacterium violaceum: A0A024AX32 [Ran 2015]; vioD (Q9S3U8) (gene vioD) [Balibar 2006]; vioD (Q9S3U8) (gene vioD in gene cluster vioABDE) [Shinoda 2007]; vioD (Q9S3U8) (strain JCM1249 or ATCC12472) [Sanchez 2006]; gene vioD [August 2000]
Natural substrates and products in Chromobacterium violaceum: enzyme VioD is a flavin-dependent oxygenase that catalyzes the hydroxylation of the intermediate product prodeoxyviolaceinic acid at the 5-position of one indole ring to yield proviolacein [Ran 2015]; protodeoxyviolaceinate + NAD(P)H + H+ + O2 -> protoviolaceinate + NAD(P)+ [Ran 2015, Sanchez 2006]; protodeoxyviolaceinate + NAD(P)H + H+ + O2 -> protoviolaceinate + NAD(P)+ (enzyme VioD hydroxylates one indole ring at the 5-position to yield proviolacein) [Balibar 2006]; protodeoxyviolaceinate + NADPH + H+ + O2 -> protoviolaceinate + NADP+ (enzyme VioD is a monooxygenase catalyzing the incorporation of O2 into 6-postion) [Shinoda 2007]; additional information; comment, then products: VioD is no tryptophan 5-hydroxylase (not stated) [Sanchez 2006]
Substrates and products in Chromobacterium violaceum: the recombinant enzyme shows no ability to hydroxylate L-tryptophan. The enzyme does not hydroxylate deoxyviolacein [Balibar 2006]; protodeoxyviolaceinate + NAD(P)H + H+ + O2 -> protoviolaceinate + NAD(P)+ [Balibar 2006, Sanchez 2006]; protodeoxyviolaceinate + NADPH + H+ + O2 -> protoviolaceinate + NADP+ (VioD catalyses the oxygenation reaction at the 6-position; product: i.e. 5-(5-hydroxy-1H-indol-3-yl)-3-(1H-indol-3-yl)-1H-pyrrole-2-carboxylic acid) [Shinoda 2007]; VioD is no tryptophan 5-hydroxylase; products: (not stated) [Sanchez 2006]
Cofactors in Chromobacterium violaceum: NADH [Ran 2015, Balibar 2006, Sanchez 2006]; NADPH [Ran 2015, Balibar 2006, Sanchez 2006]; FAD (a flavin-dependent oxygenase with FAD as bound cofactor) [Balibar 2006]; FAD [Shinoda 2007]; NADPH (essentially required) [Shinoda 2007]
Activators (+) in Chromobacterium violaceum: NADPH [Sanchez 2006]
Function in Chromobacterium violaceum: metabolism (violacein, a natural purple secondary metabolite, is sequentially biosynthesized by five enzymes in the following pathway: VioA-VioB-VioE-VioD-VioC. VioD, a flavin-dependent oxygenase, catalyzes the hydroxylation of the intermediate product prodeoxyviolaceinic acid at the 5-position of one indole ring to yield proviolacein) [Ran 2015]; metabolism (the biosynthesis of violacein from 2 molecules of L-tryptophan requires five contiguously encoded proteins VioA-E. VioC and VioD act sequentially, VioD hydroxylates one indole ring at the 5-position to yield proviolacein, and VioC then acts on the other indole ring at the 2-position to create the oxindole and complete violacein formation. the order of hydroxylation on route to violacein is VioD followed by VioC. L-tryptophan, and not 5-hydroxy-L-tryptophan, is the sole precursor to violacein) [Balibar 2006]; malfunction (formation of deoxyviolacein and prodeoxyviolacein occurs due to the insufficient amount of VioD) [Shinoda 2007]; metabolism (the enzyme is involved in the violacein biosynthetic pathway, which is proposed to consist of the reactions of enzymes VioA -> VioB -> VioE -> VioD -> VioC) [Shinoda 2007]; evolution VioD belongs to the family of flavin-containing NAD(P)H-dependent monooxygenases [Sanchez 2006]; malfunction disruption of vioA or vioB completely abrogates the biosynthesis of violacein intermediates, while disruption of vioC or vioD results in the production of violacein precursors. Gene vioE is essential for violacein biosynthesis. Enzymes VioC and VioD are responsible for the oxygenations at the ox-indole and hydroxyindole, respectively. In the absence of VioC, the expected proviolaceins are accompanied by other compounds: deoxychromoviridans, chromoviridans, and oxychromoviridans [Sanchez 2006]; metabolism vioD is one gene encoding violacein biosynthesis, VioD appears to act on late steps of violacein biosynthesis, overview [Sanchez 2006]; malfunction (disruption of vioA or vioB completely abrogates the biosynthesis of violacein intermediates, while disruption of the vioC or vioD genes results in the production of violacein precursors) [August 2000]; metabolism (the enzyme is involved in the violacein biosynthetic pathway from Chromobacterium violaceum, sequence analysis and functional characterization, overview. The four genes vioABCD are necessary for violacein production) [August 2000]; physiological function (genes vioA, vioC and vioD encode nucleotide-dependent monooxygenases) [August 2000]
Variants in Chromobacterium violaceum: additional coexpression of vioC and/or vioD in Streptomyces albus. Disruption of vioA or vioB completely abrogates the biosynthesis of violacein intermediates, while disruption of vioC or vioD results in the production of violacein precursors [Sanchez 2006]
Subunits in Chromobacterium violaceum: x * 42000, recombinant His6-tagged enzyme, SDS-PAGE [Balibar 2006]
Molecular weight in Chromobacterium violaceum: 42000 Da (x * 42000, recombinant His6-tagged enzyme, SDS-PAGE) [Balibar 2006]
pH optimum in Chromobacterium violaceum: 9 (assay at) [Balibar 2006]
Temperature optimum in Chromobacterium violaceum: 22 °C (assay at room temperature) [Balibar 2006]
Crystal structure in Chromobacterium violaceum: purified recombinant enzyme, sitting drop vapour diffusion method, mixing of 0.001 ml of 7.5-15 mg/ml protein in 20 mM TrisHCl pH 8.0, 300 mM NaCl, 10% glycerol, with 0.001 ml of reservoir solution containing 3.5 M sodium formate pH 7.0, and equilibration against 0.05 ml of reservoir solution, 2 weeks, X-ray diffraction structure determination and analysis at 1.7 A resolution, solvent-content calculation and molecular-replacement results suggest the presence of two molecules of VioD in the asymmetric unit [Ran 2015]
Cloning in Chromobacterium violaceum: gene vioD, recombinant expression of His-tagged enzyme in Escherichia coli [Ran 2015]; gene vioD, reconstruction of the violacein biosynthesis pathway in Escherichia coli strain BL21 (DE3), recombinant expression of the C-terminally His6-tagged enzyme [Balibar 2006]; gene vioD, recombinant expression in Escherichia coli strain DH10B and Streptomyces albus strain J1074, coexpression with the other genes of the violacein biosynthesis pathway, reevaluation, overview [Sanchez 2006]; biosynthetic gene cluster vioABCD, DNA sequencing, transposon mutagenesis, and chemical analysis of the pathway intermediates produced heterologously in Escherichia coli [August 2000]
Purification in Chromobacterium violaceum: recombinant His-tagged enzyme from Escherichia coli by nickel affinity chromatography, ultrafiltration, and gel filtration [Ran 2015]; recombinant His6-tagged enzyme from Escherichia coli strain BL21 (DE3) to homogeneity by nickel affinity chromatography and gel filtration in tandem [Balibar 2006]
Names used in Chromobacterium violaceum: VioD [Ran 2015, Balibar 2006, Sanchez 2006]; VioD oxygenase [Sanchez 2006]

Protein in Duganella sp.: gene vioD [Jiang 2012]
Natural substrates and products in Duganella sp.: protodeoxyviolaceinate + NAD(P)H + H+ + O2 -> protoviolaceinate + NAD(P)+ [Jiang 2012]
Cofactors in Duganella sp.: NADH [Jiang 2012]; NADPH [Jiang 2012]
Function in Duganella sp.: malfunction (biosynthetic pathway of L-tryptophan to violacein in the wild-type and and deoxyviolacein in the vioD deletion mutant, overview) [Jiang 2012]; metabolism (biosynthetic pathway of L-tryptophan to violacein in the wild-type and and deoxyviolacein in the vioD deletion mutant, NMR analysis of reactio products and intermediates, overview) [Jiang 2012]
Variants in Duganella sp.: deletion of gene vioD from the vioabcde gene cluster and recombinant expression of the modified vioabce gene cluster in Citrobacter freundii strain ACCC 05411, biosynthetic pathway of L-tryptophan to violacein in the wild-type and and deoxyviolacein in the vioD deletion mutant, overview. The absence of gene vioD appears to have no effect on cell growth of Citrobacter freundii compard to the untransfected wild-type [Jiang 2012]
Names used in Duganella sp.: VioD [Jiang 2012]

Protein in Chromobacterium violaceum JCM 1249: vioD (Q9S3U8) (gene vioD in gene cluster vioABDE) [Shinoda 2007]; vioD (Q9S3U8) (strain JCM1249 or ATCC12472) [Sanchez 2006]
Natural substrates and products in Chromobacterium violaceum JCM 1249: protodeoxyviolaceinate + NADPH + H+ + O2 -> protoviolaceinate + NADP+ (enzyme VioD is a monooxygenase catalyzing the incorporation of O2 into 6-postion) [Shinoda 2007]; additional information; comment, then products: VioD is no tryptophan 5-hydroxylase (not stated) [Sanchez 2006]; protodeoxyviolaceinate + NAD(P)H + H+ + O2 -> protoviolaceinate + NAD(P)+ [Sanchez 2006]
Substrates and products in Chromobacterium violaceum JCM 1249: protodeoxyviolaceinate + NADPH + H+ + O2 -> protoviolaceinate + NADP+ (VioD catalyses the oxygenation reaction at the 6-position; product: i.e. 5-(5-hydroxy-1H-indol-3-yl)-3-(1H-indol-3-yl)-1H-pyrrole-2-carboxylic acid) [Shinoda 2007]; VioD is no tryptophan 5-hydroxylase; products: (not stated) [Sanchez 2006]; protodeoxyviolaceinate + NAD(P)H + H+ + O2 -> protoviolaceinate + NAD(P)+ [Sanchez 2006]

Protein in Janthinobacterium lividum: A1X1N6 [Rodrigues 2013]
Natural substrates and products in Janthinobacterium lividum: protodeoxyviolaceinate + NAD(P)H + H+ + O2 -> protoviolaceinate + NAD(P)+ [Rodrigues 2013]
Cofactors in Janthinobacterium lividum: NADH [Rodrigues 2013]; NADPH [Rodrigues 2013]
Cloning in Janthinobacterium lividum: gene vioD, cloned under control of the PTAC promoter and inserted into the fuc locus of Escherichia coli strain BW25113, functional.expression of the vioABCE cluster from Chromobacterium violaceum strain ATCC 12472 under control of the inducible araC system and the vioD gene of Janthinobacterium lividum strain DSM 1522, which enables exclusive production of violacein in Escherichia coli K-12 MG1655 dVio-1 [Rodrigues 2013]

Protein in Chromobacterium violaceum ATCC 12472: vioD (Q9S3U8) (gene vioD) [Balibar 2006]
Natural substrates and products in Chromobacterium violaceum ATCC 12472: protodeoxyviolaceinate + NAD(P)H + H+ + O2 -> protoviolaceinate + NAD(P)+ (enzyme VioD hydroxylates one indole ring at the 5-position to yield proviolacein) [Balibar 2006]
Substrates and products in Chromobacterium violaceum ATCC 12472: the recombinant enzyme shows no ability to hydroxylate L-tryptophan. The enzyme does not hydroxylate deoxyviolacein [Balibar 2006]; protodeoxyviolaceinate + NAD(P)H + H+ + O2 -> protoviolaceinate + NAD(P)+ [Balibar 2006]

Protein in Duganella sp. B2: gene vioD [Jiang 2012]
Natural substrates and products in Duganella sp. B2: protodeoxyviolaceinate + NAD(P)H + H+ + O2 -> protoviolaceinate + NAD(P)+ [Jiang 2012]

Protein in Janthinobacterium lividum DSM 1522: A1X1N6 [Rodrigues 2013]
Natural substrates and products in Janthinobacterium lividum DSM 1522: protodeoxyviolaceinate + NAD(P)H + H+ + O2 -> protoviolaceinate + NAD(P)+ [Rodrigues 2013]

References:
[Ran 2015] Ran, T.; Gao, M.; Wei, Q.; He, J.; Tang, L.; Wang, W.; Xu, D. Expression, crystallization and preliminary crystallographic data analysis of VioD, a hydroxylase in the violacein-biosynthesis pathway (2015), Acta crystallogr. Sect. F, 71, 149-152.
[Jiang 2012] Jiang, P.X.; Wang, H.S.; Xiao, S.; Fang, M.Y.; Zhang, R.P.; He, S.Y.; Lou, K.; Xing, X.H. Pathway redesign for deoxyviolacein biosynthesis in Citrobacter freundii and characterization of this pigment (2012), Appl. Microbiol. Biotechnol., 94, 1521-1532.
[Balibar 2006] Balibar, C.J.; Walsh, C.T. In vitro biosynthesis of violacein from L-tryptophan by the enzymes VioA-E from Chromobacterium violaceum (2006), Biochemistry, 45, 15444-15457.
[Shinoda 2007] Shinoda, K.; Hasegawa, T.; Sato, H.; Shinozaki, M.; Kuramoto, H.; Takamiya, Y.; Sato, T.; Nikaidou, N.; Watanabe, T.; Hoshino, T. Biosynthesis of violacein: A genuine intermediate, protoviolaceinic acid, produced by VioABDE, and insight into VioC function (2007), Chem. Commun. (Camb.), 2007, 4140-4142.
[Sanchez 2006] Sanchez, C.; Brana, A.F.; Mendez, C.; Salas, J.A. Reevaluation of the violacein biosynthetic pathway and its relationship to indolocarbazole biosynthesis (2006), ChemBioChem, 7, 1231-1240.
[August 2000] August, P.R.; Grossman, T.H.; Minor, C.; Draper, M.P.; MacNeil, I.A.; Pemberton, J.M.; Call, K.M.; Holt, D.; Osburne, M.S. Sequence analysis and functional characterization of the violacein biosynthetic pathway from Chromobacterium violaceum (2000), J. Mol. Microbiol. Biotechnol., 2, 513-519.
[Rodrigues 2013] Rodrigues, A.L.; Trachtmann, N.; Becker, J.; Lohanatha, A.F.; Blotenberg, J.; Bolten, C.J.; Korneli, C.; de Souza Lima, A.O.; Porto, L.M.; Sprenger, G.A.; Wittmann, C. Systems metabolic engineering of Escherichia coli for production of the antitumor drugs violacein and deoxyviolacein (2013), Metab. Eng., 20, 29-41.